Organism: Clostridium botulinum (strain Eklund 17B / Type B)

Sub-pathway: 5-amino-1-(5-phospho-D-ribosyl)imidazole-4-carboxamide from 5-amino-1-(5-phospho-D-ribosyl)imidazole-4-carboxylate
Step 1 of 2: Phosphoribosylaminoimidazole-succinocarboxamide synthase, gene purC (CLL_A1104), UniProt B2TN72, EC 6.3.2.6
  5-amino-1-(5-phospho-D-ribosyl)imidazole-4-carboxylate + L-aspartate + ATP = (2S)-2-[5-amino-1-(5-phospho-beta-D-ribosyl)imidazole-4-carboxamido]succinate + ADP + phosphate + 2 H(+) [RHEA:22628]
  Evidence for the pathway: by sequence model

Sub-pathway: 5-formamido-1-(5-phospho-D-ribosyl)imidazole-4-carboxamide from 5-amino-1-(5-phospho-D-ribosyl)imidazole-4-carboxamide (10-formyl THF route)
Step 1 of 1: Bifunctional purine biosynthesis protein PurH, gene purH (CLL_A1108), UniProt B2TN76, EC 2.1.2.3, 3.5.4.10
  (6R)-10-formyltetrahydrofolate + 5-amino-1-(5-phospho-beta-D-ribosyl)imidazole-4-carboxamide = 5-formamido-1-(5-phospho-D-ribosyl)imidazole-4-carboxamide + (6S)-5,6,7,8-tetrahydrofolate [RHEA:22192]
  IMP + H2O = 5-formamido-1-(5-phospho-D-ribosyl)imidazole-4-carboxamide [RHEA:18445]
  Evidence for the pathway: by sequence model

Sub-pathway: IMP from 5-formamido-1-(5-phospho-D-ribosyl)imidazole-4-carboxamide
Step 1 of 1: Bifunctional purine biosynthesis protein PurH, gene purH (CLL_A1108), UniProt B2TN76, EC 2.1.2.3, 3.5.4.10
  (6R)-10-formyltetrahydrofolate + 5-amino-1-(5-phospho-beta-D-ribosyl)imidazole-4-carboxamide = 5-formamido-1-(5-phospho-D-ribosyl)imidazole-4-carboxamide + (6S)-5,6,7,8-tetrahydrofolate [RHEA:22192]
  IMP + H2O = 5-formamido-1-(5-phospho-D-ribosyl)imidazole-4-carboxamide [RHEA:18445]
  Evidence for the pathway: by sequence model

Pathway: IMP biosynthesis via de novo pathway (purine metabolism) in Clostridium botulinum (strain Eklund 17B / Type B).
